MNXR112718: R09285

Reaction: 4-Aminocatechol + H(+) + H2O = benzene-1,2,4-triol + NH4(+)
Mass and charge balanced.
Compounds:
- 4-Aminocatechol (MNXM147822; chebi:81697), C6H7NO2, charge 0, SMILES NC1=CC(O)=C(O)C=C1
- H(+) (MNXM1; mnx:PROTON), H, charge 1, SMILES [H+]
- H2O (WATER; mnx:WATER), H2O, charge 0, SMILES [H]O[H]
- benzene-1,2,4-triol (MNXM722; chebi:16971), C6H6O3, charge 0, SMILES OC1=CC=C(O)C(O)=C1
- NH4(+) (MNXM729302; chebi:28938), H4N, charge 1, SMILES [H][N+]([H])([H])[H]

The same reaction in each source database:
- KEGG R09285: 4-Aminocatechol + H2O <=> Benzene-1,2,4-triol + Ammonia
- ModelSEED rxn16145 (R09285): H2O + H+ + 4-Aminocatechol = NH3 + Hydroxyquinol
